CLUAP1
Organism: Homo sapiens
Identifier: Q96AJ1
Protein name: Intraflagellar transport protein 38

Regulation collected from pathway and interaction resources:
- Binding partners, no direction known: CINP [HPRD, HuRI, IntAct; PMID 16189514, 31515488, 32296183]; CLU [HPRD, Lit-BM-17; PMID 15480429]; MAGEA11 [HPRD, InnateDB, IntAct, SPIKE; PMID 16189514, 32296183]; MYOG [HuRI, IntAct; PMID 25416956, 31515488, 32296183]

Intercellular roles and location: intracellular